AXL
Organism: Homo sapiens
Identifier: P30530
Protein name: Tyrosine-protein kinase receptor UFO

Regulation collected from pathway and interaction resources:
- GAS6 (Growth arrest-specific protein 6) activates AXL [CellCall, CellChatDB, CellPhoneDB, CellTalkDB, DOMINO, EMBRACE, Fantom5, Guide2Pharma, HINT, HPMR, HPRD, ICELLNET, InnateDB, KEGG, Lit-BM-17, REACH, Ramilowski2015, SIGNOR, SPIKE, STRING, SignaLink3, Sparser, Wang, connectomeDB2020, iTALK, scConnect; PMID 16362042, 7854420, 8621659, 8939948, 27801848, 12218057, 25242553, 27893463, 32707033, 27829217, 28049763, 35022267, 7867073, 18988627, 23331499]
- AXL (Tyrosine-protein kinase receptor UFO) activates AXL [HINT, HPRD, HPRD-phos, PhosphoSite, SIGNOR, dbPTM, iPTMnet, phosphoELM; PMID 12470648, 27775700, 28724631, 17389395, 9178760, 18346204]
- SRC (Proto-oncogene tyrosine-protein kinase Src) acts on AXL [HINT, HPRD, SPIKE, Sparser; PMID 22327215, 9178760, 28675785, 16189514]
- PROS1 (Vitamin K-dependent protein S) activates AXL [CellChatDB, CellTalkDB, EMBRACE, Fantom5, Guide2Pharma, HPMR, ICELLNET, Ramilowski2015, SIGNOR, Wang, connectomeDB2020, iTALK, scConnect; PMID 78670737867073, 29531161, 7867073]
- ADAM10 (Disintegrin and metalloproteinase domain-containing protein 10) acts on AXL [CellTalkDB, EMBRACE, Fantom5, HPRD, Ramilowski2015, iTALK; PMID 7822279, 16227584]
- EGFR (Epidermal growth factor receptor) activates AXL [HINT, Lit-BM-17, RLIMS-P, SIGNOR, Sparser, iPTMnet; PMID 25873175, 27775700]
- EGF (Pro-epidermal growth factor) acts on AXL [CellTalkDB; PMID 27775700]
- MXRA5 (Matrix-remodeling-associated protein 5) acts on AXL [Cellinker, Wojtowicz2020; PMID 32822567]
- PSG9 (Pregnancy-specific beta-1-glycoprotein 9) acts on AXL [Cellinker, Wojtowicz2020; PMID 32822567]
- TULP1 (Tubby-related protein 1) acts on AXL [CellChatDB; PMID 20978473]
- Signalling regulators without a cited paper, each activates AXL: BMX [PhosphoNetworks, Wang]; TP63 [Wang]
- MZF1 (Myeloid zinc finger 1) induces transcription of AXL [ExTRI, NTNU.Curated; PMID 20145042, 20977427]
- AR (Androgen receptor) regulates transcription of AXL [HTRIdb; PMID 20610535]
- EZH2 (Histone-lysine N-methyltransferase EZH2) induces transcription of AXL [TRRUST; PMID 23077658]
- FOXP3 (Forkhead box protein P3) regulates transcription of AXL [HTRIdb; PMID 20554955]
- hsa-miR-34a targets the mRNA of AXL [miRTarBase, miRecords; PMID 21814748, 26287733, 26667302, 21317930]
- hsa-miR-1-3p targets the mRNA of AXL [miRecords; PMID 15685193]
- hsa-miR-122a;hsa-miR-122 targets the mRNA of AXL [miRTarBase; PMID 24113455]
- hsa-miR-199b-5p targets the mRNA of AXL [miRecords; PMID 21317930]
- hsa-miR-374a-3p targets the mRNA of AXL [ncRDeathDB; PMID 24832599]
- hsa-miR-374a-5p targets the mRNA of AXL [ncRDeathDB; PMID 24832599]
- hsa-miR-548b-3p targets the mRNA of AXL [ncRDeathDB; PMID 24832599]
- hsa-miR-548b-5p targets the mRNA of AXL [ncRDeathDB; PMID 24832599]
- Small molecules without a cited paper, each acts on AXL: 123631, 216239, 25141092, 3062316, 3081361, 49803313 [CancerDrugsDB]
- Phosphorylation at Tyr770 by AXL [KEA; PMID 9178760]
- Phosphorylation at Tyr779 by AXL [HPRD, KEA, PhosphoSite, REACH, SIGNOR, Sparser, phosphoELM; PMID 9178760, 27775700]; EGFR [RLIMS-P, SIGNOR, Sparser; PMID 27775700]
- Phosphorylation at Tyr812 by AXL [KEA; PMID 9178760]
- Phosphorylation at Tyr821 by AXL [HPRD, KEA, PhosphoSite, RLIMS-P, SIGNOR, phosphoELM; PMID 9178760, 25337673]
- Phosphorylation at Tyr857 by AXL [KEA; PMID 9178760]
- Phosphorylation at Tyr866 by AXL [HPRD, KEA, PhosphoSite, SIGNOR, phosphoELM; PMID 17389395, 9178760]

Intercellular roles and location: adhesion, cell adhesion, cell surface, extracellular, intracellular, matrix adhesion, plasma membrane, plasma membrane transmembrane, receptor, transmembrane, transmembrane predicted
SIGNOR pathways: Chemokines PDAC; iCAF signaling in PDAC
NetPath pathways: Epidermal growth factor receptor (EGFR)
SignaLink pathways: Receptor tyrosine kinase